triticones biosynthetic gene cluster (FunBGCs FBGC00619)

Organism: Pyrenophora tritici-repentis M4
Core enzymes: PKS-NRPS

Genes, in cluster order
- ttcT (PtrM4_07712; PWO12369.1; 526 aa, +): cytochrome P450 monooxygenase TtcT
- ttcO (PtrM4_07713; PWO12370.1; 410 aa, -): FAD-dependent monooxygenase TtcO
- ttcP (PtrM4_07714; PWO12371.1; 322 aa, +): 2OG-Fe(II)-dependent dioxygenase TtcP
- ttcA (PtrM4_14012; RIB12012.1; 3875 aa, -): polyketide synthase-nonribosomal peptide synthetase TtcA
- ttcB (PtrM4_07715; PWO12372.1; 558 aa, -): FAD-linked oxidoreductase TtcB
- ttcC (PtrM4_07716; PWO12373.1; 507 aa, +): cytochrome P450 monooxygenase TtcC
- ttcD (PtrM4_07717; PWO12374.1; 488 aa, -): transcription factor TtcD
- ttcE (PtrM4_07718; PWO12375.1; 519 aa, +): transcription factor TtcE
- ttcF (PtrM4_07719; PWO12376.1; 600 aa, +): FAD-linked oxidoreductase TtcF
- ttcG (PtrM4_07720; PWO12377.1; 407 aa, +): dehydrogenase TtcG
- ttcH (PtrM4_07721; PWO12378.1; 169 aa, -): DUF3237 protein TtcH
- ttcI (PtrM4_07722; PWO12379.1; 557 aa, -): major facilitator superfamily transporter TtcI
- ttcJ (PtrM4_07723; PWO12380.1; 297 aa, +): short-chain dehydrogenase/reductase TtcJ
- ttcK (PtrM4_07724; PWO12381.1; 401 aa, -): methyltransferase TtcK
- ttcL (PtrM4_07725; PWO12382.1; 589 aa, +): FAD-linked oxidoreductase TtcL

References: PMID 31698543, doi:10.1111/1462-2920.14854